PRM8 (SGD:S000003021)
Organism: Saccharomyces cerevisiae S288C
Type: Gene Ontology causal activity model

Annotated activities:
- PRM8 has no recorded molecular function [GO_REF:0000015]
- PRM8 has no recorded biological process [GO_REF:0000015]
Other statements:
- PRM8 (located in endoplasmic reticulum) [PMID 12925749]
- PRM8 (located in membrane) [PMID 11062271]
- PRM8 (located in plasma membrane) [PMID 12101299]